Ligand: tryptamine
Type: metabolite

Targets:
5-HT1B receptor [HTR1B] (agonist, full agonist; pKi 6.3; human; PMID 1565658)
5-HT1D receptor [HTR1D] (agonist, full agonist; pKi 6.8-7.4; human; PMID 1565658, 8967979)
5-ht1e receptor [HTR1E] (agonist, full agonist; pKi 5.6-6.5; human; PMID 8380639, 14744596, 15110837)
5-HT1F receptor [HTR1F] (agonist, full agonist; pKi 5.6; human; PMID 8380639)
5-HT2A receptor [HTR2A] (agonist, full agonist; pKi 5.5-7.6; human; PMID 15322733, 2233697, 8114677)
5-HT2A receptor [Htr2a] (agonist, full agonist; pKi 7.1; rat; PMID 8114677)
5-HT2B receptor [Htr2b] (agonist, full agonist; pKi 7.0; rat; PMID 8450835)
5-HT2B receptor [HTR2B] (agonist, full agonist; pKi 7.0; human; PMID 15322733)
5-HT2C receptor [HTR2C] (agonist, full agonist; pKi 5.6-7.2; human; PMID 15322733, 10611640)
5-HT6 receptor [Htr6] (agonist, full agonist; pKi 5.8-6.8; rat; PMID 7680751, 9225298)
5-HT7 receptor [HTR7] (agonist, full agonist; pKi 6.8; human; PMID 8226867)
5-HT7 receptor [Htr7] (agonist, full agonist; pKi 7.5-7.8; rat; PMID 8394362)